# CHEBI:166824+CHEBI:53000+HLA-DPB1+HLA-DQA2
Organism: Homo sapiens
Identifier: complex of CHEBI:166824_CHEBI:53000_P01906_P04440

Regulation collected from pathway and interaction resources:
- LAG3 (Lymphocyte activation gene 3 protein) inhibits CHEBI:166824+CHEBI:53000+HLA-DPB1+HLA-DQA2 [SIGNOR; PMID 35413245]